A KEGG ortholog group

## Pathways
  Two-component system (map02020)

Name of this ortholog: rod-determining factor A
KEGG ortholog K29140
Symbol: rdfA
